Organism: Homo sapiens

Steps, following the curated links (steps without a link are placed after those that make their inputs):

Step 1. ROS oxidize FOXO4 cysteine residues
Reactive oxygen species (ROS) oxidize cysteine residue(s) of FOXO4. There are five cysteine residues in FOXO4, of which two residues, C31 (corresponds to C27 in mouse Foxo4) and C481 (corresponds to C477 of mouse Foxo4) are conserved in other FOXO family members. Oxidation of C481 of FOXO4 has the most significant functional implications (Dansen et al. 2009).
Equation: ROS + FOXO4 => SOH-C481-FOXO4
Takes place in: nucleoplasm
Where:
  ROS = reactive oxygen species
  SOH-C481-FOXO4: with L-cysteine sulfenic acid at 481
PMID: 19648934
Leads to: step 2

Step 2. EP300,CREBBP bind SOH-C481-FOXO4
After oxidation of FOXO4 cysteine residues by reactive oxygen species (ROS), FOXO4 forms a complex with a protein acetyltransferase EP300 (p300) or CREBBP (CBP). A covalent disulfide bond between FOXO4 and EP300 or CREBBP facilitates complex formation (Dansen et al. 2009).
Equation: 2 SOH-C481-FOXO4 + CBP/p300 => CREBPP-S-S-FOXO4:FOXO4-S-S-CREBBP,EP300-S-S-FOXO4:FOXO4-S-S-EP300
Takes place in: nucleoplasm
Where:
  CBP/p300 = any of CREBBP, EP300
  CREBPP-S-S-FOXO4:FOXO4-S-S-CREBBP,EP300-S-S-FOXO4:FOXO4-S-S-EP300 = any of CREBBP-S-S-FOXO4:FOXO4-S-S-CREBBP, EP300-S-S-FOXO4:FOXO4-S-S-EP300
  CREBBP-S-S-FOXO4:FOXO4-S-S-CREBBP = complex of CREBBP-S-S-FOXO4, FOXO4-S-S-CREBBP
  CREBBP-S-S-FOXO4: with L-cystine (cross-link) at 481
  FOXO4-S-S-CREBBP: with L-cystine (cross-link)
  EP300-S-S-FOXO4:FOXO4-S-S-EP300 = complex of EP300-S-S-FOXO4, FOXO4-S-S-EP300
  EP300-S-S-FOXO4: with L-cystine (cross-link) at 481
  FOXO4-S-S-EP300: with L-cystine (cross-link)
PMID: 19648934
Leads to: step 3

Step 3. TXN disrupts FOXO4 complex with EP300
Thioredoxin (TXN) reduces oxidized FOXO4 and disrupts interaction between FOXO4 and EP300 (p300). TXN-mediated disruption of FOXO4:EP300 complexes is negatively regulated by TXNIP (TBP-2), a TXN binding protein (Dansen et al. 2009).
Equation: TXN + EP300-S-S-FOXO4:FOXO4-S-S-EP300 => 2xHC-TXN + EP300 + FOXO4
Takes place in: nucleoplasm
Catalysed by: TXN, thioredoxin-disulfide reductase (NADPH) activity (EC 1.8.1.9)
Negative regulators: TXNIP
Where:
  2xHC-TXN: with L-cystine (cross-link) at 32
PMID: 19648934

Step 4. EP300,CREBBP acetylate FOXO4
EP300 and CREBBP histone acetyltransferases acetylate FOXO4 (Dansen et al. 2009).
Equation: CREBPP-S-S-FOXO4:FOXO4-S-S-CREBBP,EP300-S-S-FOXO4:FOXO4-S-S-EP300 + 2 Ac-CoA => 2 Ac-K-FOXO4 + 2 CoA + CBP/p300
Takes place in: nucleoplasm
Catalysed by: CREBPP-S-S-FOXO4:FOXO4-S-S-CREBBP,EP300-S-S-FOXO4:FOXO4-S-S-EP300, protein-lysine-acetyltransferase activity (active unit: CBP/p300) (EC 2.3.1.48)
Where:
  Ac-CoA = acetyl-CoA(4-)
  Ac-K-FOXO4: with N6-acetyl-L-lysine
  CoA = coenzyme A(4-)
PMID: 19648934

Step 5. SIRT1 deacetylates FOXO1
A histone deacetylase SIRT1 deacetylates FOXO1. Deacetylation increases FOXO1-mediated upregulation of SOD2 and CDKN1B (Diatoku et al. 2004). SIRT-dependent deacetylation leads to retention of FOXO1 in the nucleus (Frescas et al. 2005).
Equation: Ac-K245,K248,K265-FOXO1 + 3 NAD => 3 NAM + 3 2'-O-acetyl-ADP-ribose + FOXO1
Takes place in: nucleoplasm
Catalysed by: SIRT1, protein lysine deacetylase activity (EC 2.3.1.286)
Where:
  Ac-K245,K248,K265-FOXO1: with N6-acetyl-L-lysine at 245, N6-acetyl-L-lysine at 248, N6-acetyl-L-lysine at 265
  NAM = nicotinamide
  2'-O-acetyl-ADP-ribose = 2''-O-acetyl-ADP-D-ribose(2-)
PMID: 15788402, 15220471

Step 6. CREBBP binds FOXO1
Endogenous human histone acetyltransferase CREBBP (CBP) binds to endogenous human FOXO1. The C-terminus of FOXO1 is needed for this interaction (Daitoku et al. 2004).
Equation: CREBBP + FOXO1 => FOXO1:CREBBP
Takes place in: nucleoplasm
Where:
  FOXO1:CREBBP = complex of CREBBP, FOXO1
PMID: 15220471

Step 7. CREBBP acetylates FOXO1
Based on experiments using recombinant human CREBBP and recombinant mouse Foxo1, CREBBP phosphorylates FOXO1 on conserved lysine residues K245, K248 and K265 (these residues correspond to K242, K245 and K262, respectively, in mouse Foxo1) (Daitoku et al. 2004).
Equation: FOXO1:CREBBP + 3 Ac-CoA => Ac-K245,K248,K265-FOXO1 + 3 CoA + CREBBP
Takes place in: nucleoplasm
Catalysed by: FOXO1:CREBBP, protein-lysine-acetyltransferase activity (active unit: CREBBP) (EC 2.3.1.48)
PMID: 15220471

Step 8. KAT2B,EP300 acetylate FOXO3 under oxidative stress
KAT2B (PCAF) and possibly EP300 (p300) acetylate FOXO3 under conditions of oxidative stress (Brunet et al. 2004).
Equation: FOXO3 + 5 Ac-CoA => Ac-K242,K259,K271,K290,K569-FOXO3 + 5 CoA
Takes place in: nucleoplasm
Catalysed by: PCAF,(p300), protein-lysine-acetyltransferase activity (EC 2.3.1.48)
Activated by: ROS
Where:
  Ac-K242,K259,K271,K290,K569-FOXO3: with N6-acetyl-L-lysine at 242, N6-acetyl-L-lysine at 259, N6-acetyl-L-lysine at 271, N6-acetyl-L-lysine at 290, N6-acetyl-L-lysine at 569
  PCAF,(p300) = any of KAT2B, EP300
PMID: 14976264
Leads to: step 9

Step 9. SIRT1,SIRT3 deacetylate FOXO3
SIRT1, an NAD-dependent histone deacetylase, deacetylates FOXO3. SIRT1-mediated deacetylation of FOXO3 inhibits FOXO3-mediated cell death induced by oxidative stress while promoting FOXO3-mediated cell cycle arrest, which increases resistance to oxidative stress (Brunet et al. 2004).
FOXO3 can similarly be deacetylated by SIRT3, also an NAD-dependent histone deacetylase. Deacetylation of FOXO3 by SIRT3 in response to oxidative stress increases FOXO3 nuclear localization by interfering with AKT-mediated phosphorylation of FOXO3. SIRT3-mediated deacetylation of FOXO3 positively regulates FOXO3-mediated transcription of SOD2 and CAT genes which encode enzymes that process reactive oxygen species and reduce oxidative stress to the cell (Kim et al. 2010, Tseng et al. 2013).
Equation: Ac-K242,K259,K271,K290,K569-FOXO3 + 5 NAD => 5 NAM + FOXO3 + 5 2'-O-acetyl-ADP-ribose
Takes place in: nucleoplasm
Catalysed by: SIRT1,SIRT3, NAD-dependent protein lysine deacetylase activity (EC 2.3.1.286)
Where:
  SIRT1,SIRT3 = any of SIRT1, SIRT3
PMID: 14976264, 23665396, 20129246

Genes (10): CREBBP, EP300, FOXO1, FOXO3, FOXO4, KAT2B, SIRT1, SIRT3, TXN, TXNIP

Name of the pathway: Regulation of FOXO transcriptional activity by acetylation
Reactome R-HSA-9617629

Part of: FOXO-mediated transcription

Oxidative stress induces acetylation of FOXO transcription factors, which changes the preference of FOXO transcription factors for target DNA sequences. Histone deacetylases SIRT1 and SIRT3 deacetylate FOXO transcription factors (Brunet et al. 2004, Daitoku et al. 2004, Motta et al. 2004, Dansen et al. 2009, Kim et al. 2010, Tseng et al. 2013, reviewed by Hisahara et al. 2005).
Acetylation can also regulate FOXO localization, overriding phosphorylation (Frescas et al. 2005, Bertaggia et al. 2012).
PMID: 14976264, 22094330, 16006743, 14980222, 15788402, 19648934, 15220471, 23665396, 20129246